# Turoctocog Alfa Action Pathway (SMP0126775, PW128379)

Organism: Homo sapiens
Category: Drug Action

## Proteins
Coagulation factor VII (F7, P08709); Tissue factor (F3, P13726); Coagulation factor IX (F9, P00740); Prothrombin (F2, P00734); Coagulation factor VIII (F8, P00451); Coagulation factor V (F5, P12259); Coagulation factor X (F10, P00742); Plasminogen (PLG, P00747)

## Compounds and other labels in the diagram
Calcium

## Summary
Turoctocog alfa is a recombinant factor VIII, also known as Novoeight and Zonovate, used to treat bleeding in patients with haemophilia A which is a congenital factor VIII deficiency. It is administered intravenously and acts similarly to coagulation factor VIII, forming a complex with IX in order to activate factor X leading to a blood clot forming. Turoctocog alfa allows the missing factor coagulation VIII to be replaced and restore blood clotting.

## References
PMID 24797664, PMID 29261993, PMID 22812621, PMID 6688357, PMID 2990550, PMID 14702039, PMID 2318848, PMID 3030813, PMID 14574404, PMID 6959130, PMID 6687940, PMID 6329734, PMID 3935400